An enzyme

[Reaction]
* formyl-CoA + oxalate = formate + oxalyl-CoA

[Reactions in KEGG]
* Formyl-CoA + Oxalate <=> Formate + Oxalyl-CoA (R07290)

[Substrates]
* formyl-CoA; oxalate

[Products]
* formate; oxalyl-CoA

[Pathways]
* Glyoxylate and dicarboxylate metabolism (map00630)
* Metabolic pathways (map01100)

This enzyme is formyl-CoA transferase.
EC 2.8.3.16
Class: Transferases > Transferring sulfur-containing groups > CoA-transferases
Systematic name: formyl-CoA:oxalate CoA-transferase
Also called: formyl-coenzyme A transferase; formyl-CoA oxalate CoA-transferase

[Comment]
* The enzyme from Oxalobacter formigenes can also catalyse the transfer of CoA from formyl-CoA to succinate.

[Orthologs]
* formyl-CoA transferase (frc, K07749): E. coli frc

[History]
* EC 2.8.3.16 created 2003

[References]
* Baetz AL and Allison MJ. Purification and characterization of formyl-coenzyme A transferase from Oxalobacter formigenes. J Bacteriol 172:3537-40 (1990) PMID:2361939
* Sidhu H et al. DNA sequencing and expression of the formyl coenzyme A transferase gene, frc, from Oxalobacter formigenes. J Bacteriol 179:3378-81 (1997) PMID:9150242
